Organism: Halalkalibacterium halodurans (strain ATCC BAA-125 / DSM 18197 / FERM 7344 / JCM 9153 / C-125) (Bacillus halodurans)

Member: Bifunctional protein FolD, gene folD (BH2784), UniProt Q9K966, EC 1.5.1.5, 3.5.4.9
  (6R)-5,10-methylene-5,6,7,8-tetrahydrofolate + NADP(+) = (6R)-5,10-methenyltetrahydrofolate + NADPH [RHEA:22812]
  (6R)-5,10-methenyltetrahydrofolate + H2O = (6R)-10-formyltetrahydrofolate + H(+) [RHEA:23700]
  Function: Catalyzes the oxidation of 5,10-methylenetetrahydrofolate to 5,10-methenyltetrahydrofolate and then the hydrolysis of 5,10-methenyltetrahydrofolate to 10-formyltetrahydrofolate.
  Evidence for the pathway: by sequence model
Member: Serine hydroxymethyltransferase, gene glyA (BH3765), UniProt Q9K6G4, EC 2.1.2.1
  (6R)-5,10-methylene-5,6,7,8-tetrahydrofolate + glycine + H2O = (6S)-5,6,7,8-tetrahydrofolate + L-serine [RHEA:15481]
  Cofactors: pyridoxal 5'-phosphate
  Location: Cytoplasm
  Evidence for the pathway: by sequence model

Pathway: tetrahydrofolate interconversion (one-carbon metabolism) in Halalkalibacterium halodurans (strain ATCC BAA-125 / DSM 18197 / FERM 7344 / JCM 9153 / C-125) (Bacillus halodurans).
